Pathway figure: A schematic view of the mechanisms whereby the p38 inhibitor SB203580 may reduce B cell apoptosis
Paper: Inhibition of p38 mitogen-activated protein kinase exerts a hypoglycemic effect by improving β cell function via inhibition of β cell apoptosis in db/db mice. Xiaowei Wei, et al. J Enzyme Inhib Med Chem. 2018;33(1):1494-1500. PMC6179047, F8

Caption: A schematic view of the mechanisms whereby the p38 inhibitor SB203580 may reduce β cell apoptosis. ERS leads to cellular apoptosis through activation of the p38 MAPK pathway. Activation of p38 can promote the activation of ERS pathways, thus inducing apoptosis. By contrast, the p38 inhibitor SB203580 attenuates activation of the p38 MAPK pathway, reducing apoptosis mediated through the p38 pathway, but also by inhibition of ERS, as part of a benign cycle.
